Organism: Escherichia coli K-12 MG1655
Location: Cell inner membrane; Peripheral membrane protein (Potential)
General function: Involved in nucleotide binding
Specific function: Involved in a peptide intake transport system that plays a role in the resistance to antimicrobial peptides

Protein: Peptide transport system ATP-binding protein sapD (sapD, b1291, UniProt P0AAH4)